Protein pupylation in Streptomyces scabiei (strain 87.22)

Class: Protein modification

Member: Pup--protein ligase, gene pafA (SCAB_73511), UniProt C9Z4D4, EC 6.3.1.19
  ATP + [prokaryotic ubiquitin-like protein]-L-glutamate + [protein]-L-lysine = ADP + phosphate + N(6)-([prokaryotic ubiquitin-like protein]-gamma-L-glutamyl)-[protein]-L-lysine.
  Evidence for the pathway: by sequence model
